Candidate Homo sapiens genes, from OCR of the figure and alias matching: EGF, HGF, TNF
Candidate Mus musculus genes, from OCR of the figure and alias matching: Hif1a, Egf, Hgf, Tnf

Caption: The impact of hypoxia pathway proteins on immune cells and cancer stem cells, and their impact on the development of the tumor. For more details, please see text. Developed in Biorender.com.
Paper: HIF-Prolyl Hydroxylase Domain Proteins (PHDs) in Cancer—Potential Targets for Anti-Tumor Therapy?. Diana Gaete, et al. Cancers (Basel). 2021 Mar;13(5):988. PMC7956578, F2
Pathway figure: Impact of hypoxia pathway proteins on immune cells and cancer stem cells, and their impact on the development of the tumor
